Tsc2 mouse PMID:31461347
Organism: Mus musculus
Type: Gene Ontology causal activity model

Steps, upstream to downstream:
1. activity of Tsc2 [mutant phenotype: PMID 31461347]
   is causally upstream of or within kidney development [mutant phenotype: PMID 31461347]
2. activity of Tsc2 [mutant phenotype: PMID 31461347]
   is causally upstream of or within step 3 (tissue remodeling) [mutant phenotype: PMID 31461347]
3. tissue remodeling
   occurs in: kidney cell [PMID 31461347]
4. activity of Tsc2 [mutant phenotype: PMID 31461347]
   is causally upstream of or within proximal tubule development [mutant phenotype: PMID 31461347]
5. activity of Tsc2 [mutant phenotype: PMID 31461347]
   is causally upstream of or within myofibroblast differentiation [mutant phenotype: PMID 31461347]
6. activity of Tsc2 [mutant phenotype: PMID 31461347]
   is causally upstream of or within step 7 (connective tissue replacement) [mutant phenotype: PMID 31461347]
7. connective tissue replacement
   kidney

Gene products: Tsc2